2-(4-aminophenyl)-1,3,2-dithiarsinane
Rattus norvegicus, Comparative Toxicogenomics Database, MeSH C000591344

2-(4-aminophenyl)-1,3,2-dithiarsinane results in decreased activity of protein:
- Txnrd1 (PMID 24867309)
